Automatic matches of the figure's words to Homo sapiens gene names (unchecked): SMAD2, SMAD3, MTOR, NOX4
Automatic matches of the figure's words to Mus musculus gene names (unchecked): Smad2, Smad3, Mtor, Nox4

Caption: Oxidative stress in asthma airway remodeling. In asthma, eosinophils and airway epithelial cells are the main source of the profibrotic cytokine TGF-β, which can stimulate ROS production by activating membrane-related oxidase and inhibiting antioxidant enzymes. TGF-β can induce the activity of NAPDH oxidase (NOX) through a variety of signaling pathways, including the SMAD pathway, PI3K pathway, and MAPK pathway, and inhibit the expression of GSH, SOD, and other antioxidant enzymes. Furthermore, TGF-β can regulate autophagy by the PI3K pathway, which is crucial for the activation of myofibroblasts and smooth muscle cells. GSH: glutathione; SOD: superoxide dismutase; MAPK: mitogen-activated protein kinase; NOS2: nitric oxide synthase 2; NO: nitric oxide.
Paper: PM2.5 Exposure and Asthma Development: The Key Role of Oxidative Stress. Kaimeng Liu, et al. Oxid Med Cell Longev. 2022;2022:3618806. PMC9001082, F3
Pathway figure: PM2.5 Exposure and Asthma Development: The Key Role of Oxidative Stress
